Organism: Homo sapiens

Regulation collected from pathway and interaction resources:
1. MAPT (Microtubule-associated protein tau) inhibits [this gene product] [HINT, KEGG, Lit-BM-17; PMID 24251416, 24905733, 27070645]
2. GRK2 (G protein-coupled receptor kinase 2) acts on [this gene product] [HPRD, PhosphoNetworks, PhosphoPoint, PhosphoSite, phosphoELM; PMID 12631274, 8619990]
3. MAP3K3 (Mitogen-activated protein kinase kinase kinase 3) acts on [this gene product] [PhosphoPoint, SPIKE; PMID 14743216, 17145710]
4. BMPR2 (Bone morphogenetic protein receptor type-2) acts on [this gene product] [HPRD, PhosphoPoint; PMID 15188402]
5. CDK1 (Cyclin-dependent kinase 1) acts on [this gene product] [dbPTM; PMID 16371510]
6. CHUK (Inhibitor of nuclear factor kappa-B kinase subunit alpha) acts on [this gene product] [PhosphoPoint, SPIKE; PMID 14743216]
7. CSNK2A1 (Casein kinase II subunit alpha) acts on [this gene product] [PhosphoSite, iPTMnet; PMID 26586574]
8. IKBKB (Inhibitor of nuclear factor kappa-B kinase subunit beta) acts on [this gene product] [PhosphoPoint, SPIKE; PMID 14743216]
9. IKBKE (Inhibitor of nuclear factor kappa-B kinase subunit epsilon) acts on [this gene product] [PhosphoPoint, SPIKE; PMID 14743216]
10. MAP3K14 (Mitogen-activated protein kinase kinase kinase 14) acts on [this gene product] [PhosphoPoint, SPIKE; PMID 14743216]
11. MAP3K7 (Mitogen-activated protein kinase kinase kinase 7) acts on [this gene product] [PhosphoPoint, SPIKE; PMID 14743216]
12. NUMA1 (Nuclear mitotic apparatus protein 1) activates [this gene product] [SIGNOR; PMID 11956313]
13. RIPK1 (Receptor-interacting serine/threonine-protein kinase 1) acts on [this gene product] [PhosphoPoint, SPIKE; PMID 14743216]
14. RIPK2 (Receptor-interacting serine/threonine-protein kinase 2) acts on [this gene product] [PhosphoPoint, SPIKE; PMID 14743216]
15. RIPK3 (Receptor-interacting serine/threonine-protein kinase 3) acts on [this gene product] [PhosphoPoint, SPIKE; PMID 14743216]
16. TBK1 (Serine/threonine-protein kinase TBK1) acts on [this gene product] [PhosphoPoint, SPIKE; PMID 14743216]
17. Signalling regulators without a cited paper, each acts on [this gene product]: MAP3K8 [PhosphoPoint]
18. Signalling regulators without a cited paper, each activates [this gene product]: PFN1 [Wang]
19. REST (RE1-silencing transcription factor) represses transcription of [this gene product] [ENCODE-proximal, ExTRI, HOCOMOCO, JASPAR, NTNU.Curated, ReMap, TRRUST, DoRothEA confidence A; PMID 15654842, 22159867, 22684772]
20. HIF1A (Hypoxia-inducible factor 1-alpha) induces transcription of [this gene product] [ARACNe-GTEx, ExTRI, TFe, TRRUST, DoRothEA confidence A; PMID 18178340, 21176881]
21. SOX11 (Transcription factor SOX-11) induces transcription of [this gene product] [ExTRI, GEREDB, NTNU.Curated, TRRUST, DoRothEA confidence D; PMID 21124928]
22. SOX2 (Transcription factor SOX-2) represses transcription of [this gene product] [TRRUST, DoRothEA confidence D; PMID 20739473]
23. SOX9 (Transcription factor SOX-9) induces transcription of [this gene product] [ExTRI, NTNU.Curated; PMID 24661907]
24. hsa-miR-200c targets the mRNA of [this gene product] [miR2Disease, miRTarBase; PMID 19435871, 20049172, 23394580, 23806972, 28003747]
25. Small molecules without a cited paper, each acts on [this gene product]: 10629256, 11354606, 13342, 138911098, 148124, 249332, 36314, 5311, 5311497, 5978, 6445540, 9854073 [CancerDrugsDB]
26. Phosphorylation at Ser172 by CDK1 [dbPTM; PMID 16371510]
27. Phosphorylation at Thr409 by GRK2 [KEA, phosphoELM; PMID 12631274]
28. Phosphorylation at Ser420 by GRK2 [KEA, PhosphoNetworks, phosphoELM; PMID 12631274]
29. Phosphorylation at Ser444 by GRK2 [HPRD, KEA, PhosphoNetworks, phosphoELM; PMID 12631274, 8619990]; CSNK2A1 [PhosphoSite]
30. Binding partners, no direction known: ARHGEF7 [HPRD, SPIKE; PMID 16169070, 17145710]; CAMSAP3 [HPRD, SPIKE; PMID 16169070, 17145710]; DDX39B [HPRD, SPIKE; PMID 16169070, 17145710]; EEF1G [HPRD, SPIKE; PMID 16169070, 17145710]; EML1 [BioGRID, HINT; PMID 24706829, 25740311, 33961781]; GABARAP [HPRD, SPIKE; PMID 16169070, 17145710]; GJA1 [KEGG, Wang]; HEXD [HPRD, SPIKE; PMID 16169070, 17145710]; INSM1 [HPRD, SPIKE; PMID 16169070, 17145710]; KHDRBS1 [HPRD, SPIKE; PMID 16169070, 17145710]; LAPTM4A [HPRD, SPIKE; PMID 16169070, 17145710]; LIG1 [HPRD, SPIKE; PMID 16169070, 17145710]; MRPL28 [HPRD, SPIKE; PMID 16169070, 17145710]; PHIP [HPRD, SPIKE; PMID 16169070, 17145710]; RILPL2 [HPRD, SPIKE; PMID 16169070]; ROBO1 [HPRD, SPIKE; PMID 16169070, 17145710]; SEL1L3 [HPRD, SPIKE; PMID 16169070]; SPTSSA [HPRD, SPIKE; PMID 16169070, 17145710]; STAU1 [HPRD, SPIKE; PMID 15121898, 17145710]; TF [HPRD, SPIKE; PMID 16169070, 17145710]; TUBA1B [HINT, IntAct, KEGG; PMID 24021646, 27046833, 30245156, 34461087, 34661376, 34996871, 35271311, 35482892, 38609661]

Intercellular roles and location: ecm, intracellular, receptor

Target: TUBB3
Identifier: Q13509
Protein name: Tubulin beta-3 chain